Left side:
- peramine [peramine(1+)]: CHEBI:232088; formula C12H18N5O, charge 1; SMILES Cn1c(CCCNC(N)=[NH2+])cn2cccc2c1=O
- 2-oxoglutarate [2-oxoglutarate(2−)]: CHEBI:16810; formula C5H4O5, charge -2; SMILES O=C([O-])CCC(=O)C(=O)[O-]
- O2 [dioxygen]: CHEBI:15379; formula O2, charge 0; SMILES O=O
Right side:
- 8-hydroxyperamine [8-hydroxyperamine(1+)]: CHEBI:232097; formula C12H18N5O2, charge 1; SMILES Cn1c(CCCNC(N)=[NH2+])cn2ccc(O)c2c1=O
- succinate [succinate(2−)]: CHEBI:30031; formula C4H4O4, charge -2; SMILES O=C([O-])CCC(=O)[O-]
- CO2 [carbon dioxide]: CHEBI:16526; formula CO2, charge 0; SMILES O=C=O
Reaction SMILES (left to right): CN1C(=O)C2=CC=CN2C=C1CCCNC(N)=[NH2+].O=C([O-])CCC(=O)C(=O)[O-].O=O>>CN1C(=O)C2=C(O)C=CN2C=C1CCCNC(N)=[NH2+].O=C([O-])CCC(=O)[O-].O=C=O
Status: approved, chemically balanced.

Enzymes curated in Swiss-Prot (2 proteins, 2 organisms):
- Metarhizium majus (strain ARSEF 297): ppzC, 2-oxoglutarate-Fe(II) type oxidoreductase ppzC (A0A455ZKR7; physiological direction left-to-right; experimental; PMID:38578094)
- Metarhizium rileyi (Nomuraea rileyi): ppzC, 2-oxoglutarate-Fe(II) type oxidoreductase ppzC (A0A166YZY9; physiological direction left-to-right; by similarity)

Literature: PMID:38578094

These participants make up RHEA:82167: peramine + 2-oxoglutarate + O2 = 8-hydroxyperamine + succinate + CO2
